ITGAV+ITGB5
Organism: Homo sapiens

Receptors in cell-cell communication lists:
- ADGRB1 (Adhesion G protein-coupled receptor B1): listed by CellChatDB v2, ICELLNET v2, OmniPath ligrecextra; ADGRB signalling; cell-cell contact; Cell adhesion: Adhesion GPCR; PMID 31462748, 14980512, 28968187